16 reactions in ModelSEED biochemistry, ordered through shared intermediates.

1. H2O + NAD + L-Lactaldehyde => NADH + 2 H+ + L-Lactate
  (S)-lactaldehyde:NAD+ oxidoreductase, rxn01053; EC 1.2.1.-, 1.2.1.21, 1.2.1.22; dG'0 -10.5 +/- 0.6 kcal/mol (eQuilibrator)
2. L-Lactate + Acceptor <=> Pyruvate + Donor-H2
  lactate oxidation, rxn20011
3. D-Lactate + Vitamin K1 <=> Pyruvate + Phytonadiol
  DLACTDEHYDROGFAD-RXN.c.metaexp.2-METHYL-3-PHYTYL-14-NAPHTHOQUINONE_CPD-12831, rxn36705; EC 1.1.-.-
4. D-Lactate + 2-Demethylmenaquinone 8 <=> Pyruvate + 2-Demethylmenaquinol 8
  DLACTDEHYDROGFAD-RXN.c.metaexp.CPD-12115_DEMETHYLMENAQUINONE, rxn36706; EC 1.1.-.-
5. H2O + (R)-S-Lactoylglutathione => GSH + H+ + D-Lactate
  (R)-S-Lactoylglutathione hydrolase, rxn01274; EC 3.1.2.6
6. D-Lactate + Ubiquinone-8 => Pyruvate + Ubiquinol-8
  DLACTDEHYDROGFAD-RXN.c.metaexp.CPD-9956_UBIQUINONE-8, rxn08783; EC 1.1.-.-, 1.1.2.4, 1.1.5.-
7. NADP + L-Lactaldehyde <=> NADPH + H+ + 2-Oxopropanal
  (S)-Lactaldehyde:NADP+ oxidoreductase, rxn01618; EC 1.1.1.283, 1.2.1.49; dG'0 4.6 +/- 0.6 kcal/mol (eQuilibrator)
8. NADPH + H+ + 2-Oxopropanal <=> NADP + Acetol
  R02528, rxn01832; EC 1.1.1.-; dG'0 -6.5 +/- 0.5 kcal/mol (eQuilibrator)
9. NAD + (S)-Propane-1,2-diol <=> NADH + H+ + Acetol
  RXN-8632.c, rxn25047; dG'0 6.4 +/- 0.3 kcal/mol (eQuilibrator)
10. (R)-S-Lactoylglutathione <=> GSH + 2-Oxopropanal
  (R)-S-Lactoylglutathione methylglyoxal-lyase (isomerizing), rxn01834; EC 4.4.1.5; dG'0 5.6 +/- 0.0 kcal/mol (openTECR)
11. NADP + Lactaldehydes <=> NADPH + H+ + 2-Oxopropanal
  Gre2, rxn16883; EC 1.1.1.283; dG'0 6.5 +/- 0.5 kcal/mol (eQuilibrator)
12. D-Lactate + ETR-Quinones <=> Pyruvate + ETR-Quinols
  DLACTDEHYDROGFAD-RXN.c, rxn19575; EC 1.1.-.-
13. D-Lactate + Ubiquinone-9 => Pyruvate + ubiquinol(9)
  DLACTDEHYDROGFAD-RXN.c.metaexp.CPD-9957_UBIQUINONE-9, rxn36707; EC 1.1.-.-
14. D-Lactate + Ubidecarenone => Pyruvate + ubiquinol(10)
  DLACTDEHYDROGFAD-RXN.c.metaexp.CPD-9958_UBIQUINONE-10, rxn36708; EC 1.1.-.-
15. D-Lactate + Ubiquinones <=> Pyruvate + Ubiquinols
  unnamed reaction, rxn45887; EC 1.1.5.12
16. L-Lactate + ETR-Quinones <=> Pyruvate + ETR-Quinols
  lactate oxidation, rxn47983

The MetaCyc pathway above is superpathway of methylglyoxal degradation.
Classes: Methylglyoxal Detoxification; Aldehyde Degradation; Detoxification; Degradation/Utilization/Assimilation
Contains: L-lactaldehyde degradation (aerobic); methylglyoxal degradation I; methylglyoxal degradation III; methylglyoxal degradation IV